One subsystem of iY75_1357, a genome-scale metabolic model of Escherichia coli str. K-12 substr. W3110: 134 reactions and 53 genes.

- Acetoacetyl-ACP + H+ + NADPH ⇌ (3R)-3-Hydroxyacyl-[acyl-carrier protein] + NADP+ in the cytosol. 3-oxoacyl-[acyl-carrier-protein] reductase (n-C4:0) (EC 1.1.1.100), encoded by fabG.
- (3R)-3-Hydroxyacyl-[acyl-carrier protein] → But-2-enoyl-[acyl-carrier protein] + H2O in the cytosol. 3-hydroxyacyl-[acyl-carrier-protein] dehydratase (n-C4:0) (EC 4.2.1.58), encoded by Y7U_RS04950 or Y7U_RS00910.
- But-2-enoyl-[acyl-carrier protein] + H+ + NADH → Butyryl-ACP (n-C4:0ACP) + NAD+ in the cytosol. Enoyl-[acyl-carrier-protein] reductase (NADH) (n-C4:0) (EC 2.3.1.-), encoded by Y7U_RS06760.
- Butyryl-ACP (n-C4:0ACP) + H+ + Malonyl-[acyl-carrier protein] → 3-Oxohexanoyl-[acyl-carrier protein] + Acyl carrier protein + CO2 in the cytosol. 3-oxoacyl-[acyl-carrier-protein] synthase (n-C6:0) (EC 2.3.1.86), encoded by Y7U_RS05715 or Y7U_RS12165.
- 3-Oxohexanoyl-[acyl-carrier protein] + H+ + NADPH ⇌ (R)-3-Hydroxyhexanoyl-[acyl-carrier protein] + NADP+ in the cytosol. 3-oxoacyl-[acyl-carrier-protein] reductase (n-C6:0) (EC 2.3.1.86, 2.3.1.-, 2.3.1.85, 1.1.1.100), encoded by fabG.
- (R)-3-Hydroxyhexanoyl-[acyl-carrier protein] → H2O + Trans-Hex-2-enoyl-[acyl-carrier protein] in the cytosol. 3-hydroxyacyl-[acyl-carrier-protein] dehydratase (n-C6:0) (EC 2.3.1.85, 4.2.1.58, 2.3.1.86, 4.2.1.59, 2.3.1.-), encoded by Y7U_RS04950 or Y7U_RS00910.
- H+ + NADH + Trans-Hex-2-enoyl-[acyl-carrier protein] → Hexanoyl-ACP (n-C6:0ACP) + NAD+ in the cytosol. Enoyl-[acyl-carrier-protein] reductase (NADH) (n-C6:0) (EC 2.3.1.-), encoded by Y7U_RS06760.
- H+ + Hexanoyl-ACP (n-C6:0ACP) + Malonyl-[acyl-carrier protein] → 3-Oxooctanoyl-[acyl-carrier protein] + Acyl carrier protein + CO2 in the cytosol. 3-oxoacyl-[acyl-carrier-protein] synthase (n-C8:0) (EC 2.3.1.86), encoded by Y7U_RS12165 or Y7U_RS05715.
- 3-Oxooctanoyl-[acyl-carrier protein] + H+ + NADPH ⇌ (R)-3-Hydroxyoctanoyl-[acyl-carrier protein] + NADP+ in the cytosol. 3-oxoacyl-[acyl-carrier-protein] reductase (n-C8:0) (EC 2.3.1.86, 2.3.1.-, 2.3.1.85, 1.1.1.100), encoded by fabG.
- (R)-3-Hydroxyoctanoyl-[acyl-carrier protein] → H2O + Trans-Oct-2-enoyl-[acyl-carrier protein] in the cytosol. 3-hydroxyacyl-[acyl-carrier-protein] dehydratase (n-C8:0) (EC 2.3.1.85, 4.2.1.58, 2.3.1.86, 4.2.1.61, 4.2.1.59, 2.3.1.-), encoded by Y7U_RS04950 or Y7U_RS00910.
- H+ + NADH + Trans-Oct-2-enoyl-[acyl-carrier protein] → NAD+ + Octanoyl-ACP (n-C8:0ACP) in the cytosol. Enoyl-[acyl-carrier-protein] reductase (NADH) (n-C8:0) (EC 2.3.1.-), encoded by Y7U_RS06760.
- H+ + Malonyl-[acyl-carrier protein] + Octanoyl-ACP (n-C8:0ACP) → 3-Oxodecanoyl-[acyl-carrier protein] + Acyl carrier protein + CO2 in the cytosol. 3-oxoacyl-[acyl-carrier-protein] synthase (n-C10:0) (EC 2.3.1.86), encoded by Y7U_RS12165 or Y7U_RS05715.
- 3-Oxodecanoyl-[acyl-carrier protein] + H+ + NADPH ⇌ (R)-3-Hydroxydecanoyl-[acyl-carrier protein] + NADP+ in the cytosol. 3-oxoacyl-[acyl-carrier-protein] reductase (n-C10:0) (EC 2.3.1.86, 2.3.1.-, 2.3.1.85, 1.1.1.100), encoded by fabG.
- (R)-3-Hydroxydecanoyl-[acyl-carrier protein] → H2O + Trans-Dec-2-enoyl-[acyl-carrier protein] in the cytosol. 3-hydroxyacyl-[acyl-carrier-protein] dehydratase (n-C10:0) (EC 2.3.1.85, 4.2.1.58, 4.2.1.60, 2.3.1.86, 4.2.1.61, 4.2.1.59, 2.3.1.-), encoded by Y7U_RS04950 or Y7U_RS00910.
- H+ + NADH + Trans-Dec-2-enoyl-[acyl-carrier protein] → Decanoyl-ACP (n-C10:0ACP) + NAD+ in the cytosol. Enoyl-[acyl-carrier-protein] reductase (NADH) (n-C10:0) (EC 2.3.1.-), encoded by Y7U_RS06760.
- Decanoyl-ACP (n-C10:0ACP) + H+ + Malonyl-[acyl-carrier protein] → 3-Oxododecanoyl-[acyl-carrier protein] + Acyl carrier protein + CO2 in the cytosol. 3-oxoacyl-[acyl-carrier-protein] synthase (n-C12:0) (EC 2.3.1.86), encoded by Y7U_RS05715 or Y7U_RS12165.
- 3-Oxododecanoyl-[acyl-carrier protein] + H+ + NADPH ⇌ (R)-3-Hydroxydodecanoyl-[acyl-carrier protein] + NADP+ in the cytosol. 3-oxoacyl-[acyl-carrier-protein] reductase (n-C12:0) (EC 2.3.1.86, 2.3.1.-, 2.3.1.85, 1.1.1.100), encoded by fabG.
- (R)-3-Hydroxydodecanoyl-[acyl-carrier protein] → H2O + Trans-Dodec-2-enoyl-[acyl-carrier protein] in the cytosol. 3-hydroxyacyl-[acyl-carrier-protein] dehydratase (n-C12:0) (EC 2.3.1.85, 4.2.1.58, 4.2.1.60, 2.3.1.86, 4.2.1.61, 4.2.1.59, 2.3.1.-), encoded by Y7U_RS00910 or Y7U_RS04950.
- H+ + NADH + Trans-Dodec-2-enoyl-[acyl-carrier protein] → Dodecanoyl-ACP (n-C12:0ACP) + NAD+ in the cytosol. Enoyl-[acyl-carrier-protein] reductase (NADH) (n-C12:0) (EC 2.3.1.-), encoded by Y7U_RS06760.
- Dodecanoyl-ACP (n-C12:0ACP) + H+ + Malonyl-[acyl-carrier protein] → 3-Oxotetradecanoyl-[acyl-carrier protein] + Acyl carrier protein + CO2 in the cytosol. 3-oxoacyl-[acyl-carrier-protein] synthase (n-C14:0) (EC 2.3.1.86), encoded by Y7U_RS12165 or Y7U_RS05715.
- 3-Oxotetradecanoyl-[acyl-carrier protein] + H+ + NADPH ⇌ (R)-3-Hydroxytetradecanoyl-[acyl-carrier protein] + NADP+ in the cytosol. 3-oxoacyl-[acyl-carrier-protein] reductase (n-C14:0) (EC 2.3.1.86, 2.3.1.-, 2.3.1.85, 1.1.1.100), encoded by fabG.
- (R)-3-Hydroxytetradecanoyl-[acyl-carrier protein] → H2O + Trans-Tetradec-2-enoyl-[acyl-carrier protein] in the cytosol. 3-hydroxyacyl-[acyl-carrier-protein] dehydratase (n-C14:0) (EC 2.3.1.85, 2.3.1.86, 4.2.1.61, 4.2.1.59, 2.3.1.-), encoded by Y7U_RS04950 or Y7U_RS00910.
- H+ + NADH + Trans-Tetradec-2-enoyl-[acyl-carrier protein] → Myristoyl-ACP (n-C14:0ACP) + NAD+ in the cytosol. Enoyl-[acyl-carrier-protein] reductase (NADH) (n-C14:0) (EC 2.3.1.-), encoded by Y7U_RS06760.
- H+ + Malonyl-[acyl-carrier protein] + Myristoyl-ACP (n-C14:0ACP) → 3-Oxohexadecanoyl-[acyl-carrier protein] + Acyl carrier protein + CO2 in the cytosol. 3-oxoacyl-[acyl-carrier-protein] synthase (n-C16:0) (EC 2.3.1.86), encoded by Y7U_RS12165 or Y7U_RS05715.
- 3-Oxohexadecanoyl-[acyl-carrier protein] + H+ + NADPH ⇌ R-3-hydroxypalmitoyl-[acyl-carrier protein] + NADP+ in the cytosol. 3-oxoacyl-[acyl-carrier-protein] reductase (n-C16:0) (EC 2.3.1.86, 2.3.1.-, 2.3.1.85, 1.1.1.100), encoded by fabG.
- R-3-hydroxypalmitoyl-[acyl-carrier protein] → H2O + Trans-Hexadec-2-enoyl-[acyl-carrier protein] in the cytosol. 3-hydroxyacyl-[acyl-carrier-protein] dehydratase (n-C16:0) (EC 2.3.1.85, 2.3.1.86, 4.2.1.61, 4.2.1.59, 2.3.1.-), encoded by Y7U_RS04950 or Y7U_RS00910.
- H+ + NADH + Trans-Hexadec-2-enoyl-[acyl-carrier protein] → NAD+ + Palmitoyl-ACP (n-C16:0ACP) in the cytosol. Enoyl-[acyl-carrier-protein] reductase (NADH) (n-C16:0) (EC 1.3.1.9), encoded by Y7U_RS06760.
- H+ + Malonyl-[acyl-carrier protein] + Palmitoyl-ACP (n-C16:0ACP) → 3-Oxooctadecanoyl-[acyl-carrier protein] + Acyl carrier protein + CO2 in the cytosol. 3-oxoacyl-[acyl-carrier-protein] synthase (n-C18:0) (EC 2.3.1.41), encoded by Y7U_RS05715 or Y7U_RS12165.
- 3-Oxooctadecanoyl-[acyl-carrier protein] + H+ + NADPH ⇌ (R)-3-Hydroxyoctadecanoyl-[acyl-carrier protein] + NADP+ in the cytosol. 3-oxoacyl-[acyl-carrier-protein] reductase (n-C18:0) (EC 1.1.1.100), encoded by fabG.
- (R)-3-Hydroxyoctadecanoyl-[acyl-carrier protein] → H2O + Trans-octadec-2-enoyl-[acyl-carrier protein] in the cytosol. 3-hydroxyacyl-[acyl-carrier-protein] dehydratase (n-C18:0) (EC 4.2.1.61, 4.2.1.-, 2.3.1.-), encoded by Y7U_RS04950 or Y7U_RS00910.
- H+ + NADH + Trans-octadec-2-enoyl-[acyl-carrier protein] → NAD+ + Octadecanoyl-ACP (n-C18:0ACP) in the cytosol. Enoyl-[acyl-carrier-protein] reductase (NADH) (n-C18:0) (EC 1.3.1.9), encoded by Y7U_RS06760.
- H+ + NADPH + Trans-octadec-2-enoyl-[acyl-carrier protein] → NADP+ + Octadecanoyl-ACP (n-C18:0ACP) in the cytosol. Enoyl-[acyl-carrier-protein] reductase (NADPH) (n-C18:0) (EC 1.3.1.10), encoded by Y7U_RS06760.
- Acyl carrier protein + ATP + Octanoate (n-C8:0) → AMP + Octanoyl-ACP (n-C8:0ACP) + Diphosphate in the cytosol. Acyl-[acyl-carrier-protein] synthetase  (n-C8:0) (EC 6.2.1.), encoded by Y7U_RS14740 and Y7U_RS05710.
- H2O + Octanoyl-ACP (n-C8:0ACP) → Acyl carrier protein + H+ + Octanoate (n-C8:0) in the cytosol. Fatty-acyl-ACP hydrolase (EC 3.1.2.21), encoded by Y7U_RS02080.
- Acyl carrier protein + ATP + Hexadecanoate (n-C16:0) → AMP + Palmitoyl-ACP (n-C16:0ACP) + Diphosphate in the cytosol. Acyl-[acyl-carrier-protein] synthetase  (n-C16:0) (EC 6.2.1.20), encoded by Y7U_RS14740 and Y7U_RS05710.
- H2O + Palmitoyl-ACP (n-C16:0ACP) → Acyl carrier protein + H+ + Hexadecanoate (n-C16:0) in the cytosol. Fatty-acyl-ACP hydrolase (EC 3.1.2.14), encoded by Y7U_RS02080.
- Acyl carrier protein + ATP + Tetradecanoate (n-C14:0) → AMP + Myristoyl-ACP (n-C14:0ACP) + Diphosphate in the cytosol. Acyl-[acyl-carrier-protein] synthetase (n-C14:0) (EC 6.2.1.20), encoded by Y7U_RS14740 and Y7U_RS05710.
- H2O + Myristoyl-ACP (n-C14:0ACP) → Acyl carrier protein + H+ + Tetradecanoate (n-C14:0) in the cytosol. Fatty-acyl-ACP hydrolase (EC 3.1.2.14), encoded by Y7U_RS02080.
- Acyl carrier protein + ATP + Tetradecenoate (n-C14:1) → AMP + Diphosphate + Cis-tetradec-7-enoyl-[acyl-carrier protein] (n-C14:1) in the cytosol. Acyl-[acyl-carrier-protein] synthetase  (n-C14:1) (EC 6.2.1.20), encoded by Y7U_RS14740 and Y7U_RS05710.
- H+ + Malonyl-[acyl-carrier protein] + Cis-tetradec-7-enoyl-[acyl-carrier protein] (n-C14:1) → 3-oxo-cis-palm-9-eoyl-[acyl-carrier protein] + Acyl carrier protein + CO2 in the cytosol. 3-oxoacyl-[acyl-carrier-protein] synthase (n-C16:1) (EC 2.3.1.41), encoded by Y7U_RS12165.
- 3-oxo-cis-palm-9-eoyl-[acyl-carrier protein] + H+ + NADPH → (R)-3-hydroxy-cis-palm-9-eoyl-[acyl-carrier protein] + NADP+ in the cytosol. 3-oxoacyl-[acyl-carrier-protein] reductase (n-C16:1) (EC 1.1.1.100), encoded by fabG.
- (R)-3-hydroxy-cis-palm-9-eoyl-[acyl-carrier protein] → H2O + Trans-3-cis-9-palmitoleoyl-[acyl-carrier protein] in the cytosol. 3-hydroxyacyl-[acyl-carrier-protein] dehydratase (n-C16:1) (EC 4.2.1.61), encoded by Y7U_RS00910 or Y7U_RS04950.
- H+ + NADH + Trans-3-cis-9-palmitoleoyl-[acyl-carrier protein] → Cis-hexadec-9-enoyl-[acyl-carrier protein] (n-C16:1) + NAD+ in the cytosol. Enoyl-[acyl-carrier-protein] reductase (NADH) (n-C16:1) (EC 1.3.1.9), encoded by Y7U_RS06760.
- H+ + Cis-hexadec-9-enoyl-[acyl-carrier protein] (n-C16:1) + Malonyl-[acyl-carrier protein] → 3-oxo-cis-vacc-11-enoyl-[acyl-carrier protein] + Acyl carrier protein + CO2 in the cytosol. 3-oxoacyl-[acyl-carrier-protein] synthase (n-C18:1) (EC 2.3.1.179), encoded by Y7U_RS05715.
- 3-oxo-cis-vacc-11-enoyl-[acyl-carrier protein] + H+ + NADPH → (R)-3-hydroxy-cis-vacc-11-enoyl-[acyl-carrier protein] + NADP+ in the cytosol. 3-oxoacyl-[acyl-carrier-protein] reductase (n-C18:1) (EC 1.1.1.100), encoded by fabG.
- (R)-3-hydroxy-cis-vacc-11-enoyl-[acyl-carrier protein] → H2O + Trans-3-cis-11-vacceoyl-[acyl-carrier protein] in the cytosol. 3-hydroxyacyl-[acyl-carrier-protein] dehydratase (n-C18:1) (EC 4.2.1.61), encoded by Y7U_RS04950 or Y7U_RS00910.
- H+ + NADH + Trans-3-cis-11-vacceoyl-[acyl-carrier protein] → NAD+ + Cis-octadec-11-enoyl-[acyl-carrier protein] (n-C18:1) in the cytosol. Enoyl-[acyl-carrier-protein] reductase (NADH) (n-C18:1) (EC 1.3.1.9), encoded by Y7U_RS06760.
- H+ + NADPH + Trans-3-cis-11-vacceoyl-[acyl-carrier protein] → NADP+ + Cis-octadec-11-enoyl-[acyl-carrier protein] (n-C18:1) in the cytosol. Enoyl-[acyl-carrier-protein] reductase (NADPH) (n-C18:1) (EC 1.3.1.10), encoded by Y7U_RS06760.
- Acyl carrier protein + ATP + Hexadecenoate (n-C16:1) → AMP + Cis-hexadec-9-enoyl-[acyl-carrier protein] (n-C16:1) + Diphosphate in the cytosol. Acyl-[acyl-carrier-protein] synthetase  (n-C16:1), encoded by Y7U_RS14740 and Y7U_RS05710.
- H2O + Cis-hexadec-9-enoyl-[acyl-carrier protein] (n-C16:1) → Acyl carrier protein + H+ + Hexadecenoate (n-C16:1) in the cytosol. Fatty-acyl-ACP hydrolase (EC 3.1.2.14), encoded by Y7U_RS02080.
- Acyl carrier protein + ATP + Octadecenoate (n-C18:1) → AMP + Cis-octadec-11-enoyl-[acyl-carrier protein] (n-C18:1) + Diphosphate in the cytosol. Acyl-[acyl-carrier-protein] synthetase  (n-C18:1), encoded by Y7U_RS14740 and Y7U_RS05710.
- Acyl carrier protein + ATP + Octadecanoate (n-C18:0) → AMP + Octadecanoyl-ACP (n-C18:0ACP) + Diphosphate in the cytosol. Acyl-[acyl-carrier-protein] synthetase  (n-C18:0) (EC 6.2.1.20), encoded by Y7U_RS14740 and Y7U_RS05710.
- Acyl carrier protein + ATP + Dodecanoate (n-C12:0) → AMP + Dodecanoyl-ACP (n-C12:0ACP) + Diphosphate in the cytosol. Acyl-[acyl-carrier-protein] synthetase  (n-C12:0) (EC 6.2.1.), encoded by Y7U_RS14740 and Y7U_RS05710.
- Dodecanoyl-ACP (n-C12:0ACP) + H2O → Acyl carrier protein + Dodecanoate (n-C12:0) + H+ in the cytosol. Fatty-acyl-ACP hydrolase (EC 3.1.2.21), encoded by Y7U_RS02080.
- Acyl carrier protein + ATP + Decanoate (n-C10:0) → AMP + Decanoyl-ACP (n-C10:0ACP) + Diphosphate in the cytosol. Acyl-[acyl-carrier-protein] synthetase  (n-C10:0) (EC 6.2.1.20), encoded by Y7U_RS14740 and Y7U_RS05710.
- Decanoyl-ACP (n-C10:0ACP) + H2O → Acyl carrier protein + Decanoate (n-C10:0) + H+ in the cytosol. Fatty-acyl-ACP hydrolase (EC 3.1.2.21), encoded by Y7U_RS02080.
- H+ + NADPH + Trans-3-cis-9-palmitoleoyl-[acyl-carrier protein] → Cis-hexadec-9-enoyl-[acyl-carrier protein] (n-C16:1) + NADP+ in the cytosol. Enoyl-[acyl-carrier-protein] reductase (NADPH) (n-C16:1) (EC 1.3.1.10), encoded by Y7U_RS06760.
- H2O + Cis-tetradec-7-enoyl-[acyl-carrier protein] (n-C14:1) → Acyl carrier protein + H+ + Tetradecenoate (n-C14:1) in the cytosol. Fatty-acyl-ACP hydrolase (EC 3.1.2.14), encoded by Y7U_RS02080.
- H+ + NADPH + Trans-Hexadec-2-enoyl-[acyl-carrier protein] → NADP+ + Palmitoyl-ACP (n-C16:0ACP) in the cytosol. Enoyl-[acyl-carrier-protein] reductase (NADPH) (n-C16:0) (EC 1.3.1.10), encoded by Y7U_RS06760.
- H+ + NADPH + Trans-Tetradec-2-enoyl-[acyl-carrier protein] → Myristoyl-ACP (n-C14:0ACP) + NADP+ in the cytosol. Enoyl-[acyl-carrier-protein] reductase (NADPH) (n-C14:0) (EC 2.3.1.86), encoded by Y7U_RS06760.
- H+ + NADPH + Trans-Dodec-2-enoyl-[acyl-carrier protein] → Dodecanoyl-ACP (n-C12:0ACP) + NADP+ in the cytosol. Enoyl-[acyl-carrier-protein] reductase (NADPH) (n-C12:0) (EC 2.3.1.86), encoded by Y7U_RS06760.
- H+ + NADPH + Trans-Dec-2-enoyl-[acyl-carrier protein] → Decanoyl-ACP (n-C10:0ACP) + NADP+ in the cytosol. Enoyl-[acyl-carrier-protein] reductase (NADPH) (n-C10:0) (EC 2.3.1.86), encoded by Y7U_RS06760.
- Trans-Dec-2-enoyl-[acyl-carrier protein] ⇌ Cis-dec-3-enoyl-[acyl-carrier protein] (n-C10:1) in the cytosol. Trans-2-decenoyl-ACP isomerase, encoded by Y7U_RS04950.
- Cis-dec-3-enoyl-[acyl-carrier protein] (n-C10:1) + H+ + Malonyl-[acyl-carrier protein] → 3-oxo-cis-dodec-5-enoyl-[acyl-carrier protein] + Acyl carrier protein + CO2 in the cytosol. 3-oxoacyl-[acyl-carrier-protein] synthase (n-C12:1) (EC 2.3.1.41), encoded by Y7U_RS12165.
- 3-oxo-cis-dodec-5-enoyl-[acyl-carrier protein] + H+ + NADPH → (R)-3-hydroxy-cis-dodec-5-enoyl-[acyl-carrier protein] + NADP+ in the cytosol. 3-oxoacyl-[acyl-carrier-protein] reductase (n-C12:1) (EC 1.1.1.100), encoded by fabG.
- (R)-3-hydroxy-cis-dodec-5-enoyl-[acyl-carrier protein] → H2O + Trans-3-cis-5-dodecenoyl-[acyl-carrier protein] in the cytosol. 3-hydroxyacyl-[acyl-carrier-protein] dehydratase (n-C12:1) (EC 4.2.1.61), encoded by Y7U_RS00910 or Y7U_RS04950.
- H+ + NADH + Trans-3-cis-5-dodecenoyl-[acyl-carrier protein] → Cis-dodec-5-enoyl-[acyl-carrier protein] (n-C12:1) + NAD+ in the cytosol. Enoyl-[acyl-carrier-protein] reductase (NADH) (n-C12:1) (EC 1.3.1.9), encoded by Y7U_RS06760.
- Cis-dodec-5-enoyl-[acyl-carrier protein] (n-C12:1) + H+ + Malonyl-[acyl-carrier protein] → 3-oxo-cis-myristol-7-eoyl-[acyl-carrier protein] + Acyl carrier protein + CO2 in the cytosol. 3-oxoacyl-[acyl-carrier-protein] synthase (n-C14:1) (EC 2.3.1.41), encoded by Y7U_RS12165.
- 3-oxo-cis-myristol-7-eoyl-[acyl-carrier protein] + H+ + NADPH → (R)-3-hydroxy-cis-myristol-7-eoyl-[acyl-carrier protein] + NADP+ in the cytosol. 3-oxoacyl-[acyl-carrier-protein] reductase (n-C14:1) (EC 1.1.1.100), encoded by fabG.
- (R)-3-hydroxy-cis-myristol-7-eoyl-[acyl-carrier protein] → H2O + Trans-3-cis-7-myristoleoyl-[acyl-carrier protein] in the cytosol. 3-hydroxyacyl-[acyl-carrier-protein] dehydratase (n-C14:1) (EC 4.2.1.61), encoded by Y7U_RS04950 or Y7U_RS00910.
- H+ + NADH + Trans-3-cis-7-myristoleoyl-[acyl-carrier protein] → NAD+ + Cis-tetradec-7-enoyl-[acyl-carrier protein] (n-C14:1) in the cytosol. Enoyl-[acyl-carrier-protein] reductase (NADH) (n-C14:1) (EC 1.3.1.9), encoded by Y7U_RS06760.
- H+ + NADPH + Trans-3-cis-7-myristoleoyl-[acyl-carrier protein] → NADP+ + Cis-tetradec-7-enoyl-[acyl-carrier protein] (n-C14:1) in the cytosol. Enoyl-[acyl-carrier-protein] reductase (NADPH) (n-C14:1) (EC 1.3.1.10), encoded by Y7U_RS06760.
- H+ + NADPH + Trans-3-cis-5-dodecenoyl-[acyl-carrier protein] → Cis-dodec-5-enoyl-[acyl-carrier protein] (n-C12:1) + NADP+ in the cytosol. Enoyl-[acyl-carrier-protein] reductase (NADPH) (n-C12:1) (EC 1.3.1.10), encoded by Y7U_RS06760.
- H+ + NADPH + Trans-Oct-2-enoyl-[acyl-carrier protein] → NADP+ + Octanoyl-ACP (n-C8:0ACP) in the cytosol. Enoyl-[acyl-carrier-protein] reductase (NADPH) (n-C8:0) (EC 2.3.1.86), encoded by Y7U_RS06760.
- H+ + NADPH + Trans-Hex-2-enoyl-[acyl-carrier protein] → Hexanoyl-ACP (n-C6:0ACP) + NADP+ in the cytosol. Enoyl-[acyl-carrier-protein] reductase (NADPH) (n-C6:0) (EC 2.3.1.86), encoded by Y7U_RS06760.
- But-2-enoyl-[acyl-carrier protein] + H+ + NADPH → Butyryl-ACP (n-C4:0ACP) + NADP+ in the cytosol. Enoyl-[acyl-carrier-protein] reductase (NADPH) (n-C4:0) (EC 2.3.1.86), encoded by Y7U_RS06760.
- 2 D-Alanine + ATP ⇌ ADP + D-Alanyl-D-alanine + H+ + Phosphate in the cytosol. D-alanine-D-alanine ligase (reversible) (EC 6.3.2.4), encoded by Y7U_RS01960 or ddl.
- D-Alanyl-D-alanine + ATP + UDP-N-acetylmuramoyl-L-alanyl-D-gamma-glutamyl-meso-2,6-diaminopimelate → ADP + H+ + Phosphate + UDP-N-acetylmuramoyl-L-alanyl-D-glutamyl-meso-2,6-diaminopimeloyl-D-alanyl-D-alanine in the cytosol. UDP-N-acetylmuramoyl-L-alanyl-D-glutamyl-meso-2,6-diaminopimeloyl-D-alanyl-D-alanine synthetase (EC 6.3.2.10), encoded by murF.
- Undecaprenyl phosphate + UDP-N-acetylmuramoyl-L-alanyl-D-glutamyl-meso-2,6-diaminopimeloyl-D-alanyl-D-alanine → Undecaprenyl-diphospho-N-acetylmuramoyl-L-alanyl-D-glutamyl-meso-2,6-diaminopimeloyl-D-alanyl-D-alanine + UMP in the cytosol. Phospho-N-acetylmuramoyl-pentapeptide-transferase (meso-2,6-diaminopimelate) (EC 2.7.8.13), encoded by mraY.
- UDP-N-acetyl-D-glucosamine + Undecaprenyl-diphospho-N-acetylmuramoyl-L-alanyl-D-glutamyl-meso-2,6-diaminopimeloyl-D-alanyl-D-alanine → H+ + Undecaprenyl-diphospho-N-acetylmuramoyl-(N-acetylglucosamine)-L-ala-D-glu-meso-2,6-diaminopimeloyl-D-ala-D-ala + UDP in the cytosol. UDP-N-acetylglucosamine-N-acetylmuramyl-(pentapeptide)pyrophosphoryl-undecaprenol N-acetylglucosamine transferase (EC 2.4.1.227), encoded by murG.
- Ethanolamine → Acetaldehyde + Ammonium in the cytosol. Ethanolamine ammonia-lyase (EC 4.3.1.7), encoded by Y7U_RS12765 and Y7U_RS12770.
- ATP [cytosol] + CoA [cytosol] + Decanoate (n-C10:0) [periplasm] + H+ [periplasm] → AMP [cytosol] + Decanoyl-CoA (n-C10:0CoA) [cytosol] + H+ [cytosol] + Diphosphate [cytosol]. Fatty-acid-CoA ligase (decanoate transport via vectoral Co-A coupling), encoded by Y7U_RS09460 or Y7U_RS08915.
- Decanoyl-CoA (n-C10:0CoA) + H2O → CoA + Decanoate (n-C10:0) + H+ in the cytosol. Fatty-acid-CoA thioesterase (decanoate) (EC 3.1.2.2), encoded by Y7U_RS02330.
- ATP [cytosol] + CoA [cytosol] + Dodecanoate (n-C12:0) [periplasm] + H+ [periplasm] → AMP [cytosol] + Dodecanoyl-CoA (n-C12:0CoA) [cytosol] + H+ [cytosol] + Diphosphate [cytosol]. Fatty-acid-CoA ligase (dodecanoate transport via vectoral Co-A coupling), encoded by Y7U_RS08915 or Y7U_RS09460.
- Dodecanoyl-CoA (n-C12:0CoA) + H2O → CoA + Dodecanoate (n-C12:0) + H+ in the cytosol. Fatty-acid-CoA thioesterase (dodecanoate) (EC 3.1.2.2), encoded by Y7U_RS02330.
- ATP [cytosol] + CoA [cytosol] + H+ [periplasm] + Tetradecanoate (n-C14:0) [periplasm] → AMP [cytosol] + H+ [cytosol] + Diphosphate [cytosol] + Tetradecanoyl-CoA (n-C14:0CoA) [cytosol]. Fatty-acid-CoA ligase (tetradecanoate transport via vectoral Co-A coupling), encoded by Y7U_RS08915 or Y7U_RS09460.
- H2O + Tetradecanoyl-CoA (n-C14:0CoA) → CoA + H+ + Tetradecanoate (n-C14:0) in the cytosol. Fatty-acid-CoA thioesterase (tetradecanoate) (EC 3.1.2.2), encoded by Y7U_RS02330.
- ATP [cytosol] + CoA [cytosol] + H+ [periplasm] + Tetradecenoate (n-C14:1) [periplasm] → AMP [cytosol] + H+ [cytosol] + Diphosphate [cytosol] + Tetradecenoyl-CoA (n-C14:1CoA) [cytosol]. Fatty-acid-CoA ligase (tetradecenoate transport via vectoral Co-A coupling), encoded by Y7U_RS08915 or Y7U_RS09460.
- H2O + Tetradecenoyl-CoA (n-C14:1CoA) → CoA + H+ + Tetradecenoate (n-C14:1) in the cytosol. Fatty-acid-CoA thioesterase (tetradecenoate), encoded by Y7U_RS02330.
- ATP [cytosol] + CoA [cytosol] + H+ [periplasm] + Hexadecanoate (n-C16:0) [periplasm] → AMP [cytosol] + H+ [cytosol] + Palmitoyl-CoA (n-C16:0CoA) [cytosol] + Diphosphate [cytosol]. Fatty-acid-CoA ligase (hexadecanoate transport via vectoral Co-A coupling), encoded by Y7U_RS08915 or Y7U_RS09460.
- H2O + Palmitoyl-CoA (n-C16:0CoA) → CoA + H+ + Hexadecanoate (n-C16:0) in the cytosol. Fatty-acid-CoA thioesterase (hexadecanoate) (EC 3.1.2.22, 3.1.2.2), encoded by Y7U_RS02330.
- ATP [cytosol] + CoA [cytosol] + H+ [periplasm] + Hexadecenoate (n-C16:1) [periplasm] → AMP [cytosol] + H+ [cytosol] + Hexadecenoyl-CoA (n-C16:1CoA) [cytosol] + Diphosphate [cytosol]. Fatty-acid-CoA ligase (hexadecenoate transport via vectoral Co-A coupling), encoded by Y7U_RS09460 or Y7U_RS08915.
- H2O + Hexadecenoyl-CoA (n-C16:1CoA) → CoA + H+ + Hexadecenoate (n-C16:1) in the cytosol. Fatty-acid-CoA thioesterase (hexadecenoate), encoded by Y7U_RS02330.
- ATP [cytosol] + CoA [cytosol] + H+ [periplasm] + Octadecanoate (n-C18:0) [periplasm] → AMP [cytosol] + H+ [cytosol] + Diphosphate [cytosol] + Stearoyl-CoA (n-C18:0CoA) [cytosol]. Fatty-acid-CoA ligase (octadecanoate transport via vectoral Co-A coupling), encoded by Y7U_RS08915 or Y7U_RS09460.
- H2O + Stearoyl-CoA (n-C18:0CoA) → CoA + H+ + Octadecanoate (n-C18:0) in the cytosol. Fatty-acid-CoA thioesterase (octadecanoate) (EC 3.1.2.2), encoded by Y7U_RS02330.
- ATP [cytosol] + CoA [cytosol] + H+ [periplasm] + Octadecenoate (n-C18:1) [periplasm] → AMP [cytosol] + H+ [cytosol] + Octadecenoyl-CoA (n-C18:1CoA) [cytosol] + Diphosphate [cytosol]. Fatty-acid-CoA ligase (octadecenoate transport via vectoral Co-A coupling), encoded by Y7U_RS09460 or Y7U_RS08915.
- H2O + Octadecenoyl-CoA (n-C18:1CoA) → CoA + H+ + Octadecenoate (n-C18:1) in the cytosol. Fatty-acid-CoA thioesterase (octadecenoate), encoded by Y7U_RS02330.
- Acetyl-CoA + D-Glucosamine 1-phosphate → N-Acetyl-D-glucosamine 1-phosphate + CoA + H+ in the cytosol. Glucosamine-1-phosphate N-acetyltransferase (EC 2.3.1.4, 2.3.1.157), encoded by glmU.
- N-Acetyl-D-glucosamine 1-phosphate + H+ + UTP → Diphosphate + UDP-N-acetyl-D-glucosamine in the cytosol. UDP-N-acetylglucosamine diphosphorylase (EC 2.7.7.23), encoded by glmU.
- UDP-N-acetyl-D-glucosamine + Undecaprenyl phosphate → UMP + Undecaprenyl diphospho N-acetyl-glucosamine in the cytosol. UDP-N-acetylglucosamine:undecaprenylphosphate N-acetylglucosamine -1-phosphate transferase, encoded by Y7U_RS18140.
- UDP-N-acetyl-D-mannosaminouronate + Undecaprenyl diphospho N-acetyl-glucosamine → H+ + UDP + Undecaprenyl-diphospho-N-acetylglucosamine-N-acetylmannosaminuronate in the cytosol. UDP-N-acetyl-D-mannosaminuronic acid transferase (EC 2.4.1.180), encoded by Y7U_RS18085.
- DTDP-4-acetamido-4,6-dideoxy-D-galactose + Undecaprenyl-diphospho-N-acetylglucosamine-N-acetylmannosaminuronate → DTDP + H+ + Undecaprenyl-diphospho N-acetylglucosamine-N-acetylmannosaminuronate-N-acetamido-4,6-dideoxy-D-galactose in the cytosol. DTDP-N-4-acetamido-4,6-dideoxy-D-galactose transferase (EC 2.4.1.325), encoded by Y7U_RS18095.
- Phosphoenolpyruvate + UDP-N-acetyl-D-glucosamine → Phosphate + UDP-N-acetyl-3-O-(1-carboxyvinyl)-D-glucosamine in the cytosol. UDP-N-acetylglucosamine 1-carboxyvinyltransferase (EC 2.5.1.7), encoded by Y7U_RS16520.
- H+ + NADPH + UDP-N-acetyl-3-O-(1-carboxyvinyl)-D-glucosamine → NADP+ + UDP-N-acetylmuramate in the cytosol. UDP-N-acetylenolpyruvoylglucosamine reductase (EC 1.3.1.98), encoded by murB.
- L-Alanine + ATP + UDP-N-acetylmuramate → ADP + H+ + Phosphate + UDP-N-acetylmuramoyl-L-alanine in the cytosol. UDP-N-acetylmuramoyl-L-alanine synthetase (EC 6.3.2.8), encoded by Y7U_RS00465.
- ATP + D-Glutamate + UDP-N-acetylmuramoyl-L-alanine → ADP + H+ + Phosphate + UDP-N-acetylmuramoyl-L-alanyl-D-glutamate in the cytosol. UDP-N-acetylmuramoyl-L-alanyl-D-glutamate synthetase (EC 6.3.2.9), encoded by murD.
- Meso-2,6-Diaminoheptanedioate + ATP + UDP-N-acetylmuramoyl-L-alanyl-D-glutamate → ADP + H+ + Phosphate + UDP-N-acetylmuramoyl-L-alanyl-D-gamma-glutamyl-meso-2,6-diaminopimelate in the cytosol. UDP-N-acetylmuramoyl-L-alanyl-D-glutamyl-meso-2,6-diaminopimelate synthetase (EC 6.3.2.13), encoded by murE.
- UDP-N-acetyl-D-glucosamine ⇌ UDP-N-acetyl-D-mannosamine in the cytosol. UDP-N-acetylglucosamine 2-epimerase (EC 5.1.3.14), encoded by Y7U_RS18130.
- H2O + 2 NAD+ + UDP-N-acetyl-D-mannosamine → 3 H+ + 2 NADH + UDP-N-acetyl-D-mannosaminouronate in the cytosol. UDP-N-acetyl-D-mannosamine oxidoreductase (EC 1.1.1.336), encoded by wecC.
- DTTP + D-Glucose 1-phosphate + H+ → DTDPglucose + Diphosphate in the cytosol. Glucose-1-phosphate thymidylyltransferase (EC 2.7.7.24), encoded by Y7U_RS10660 or Y7U_RS18115.
- DTDPglucose → DTDP-4-dehydro-6-deoxy-D-glucose + H2O in the cytosol. DTDPglucose 4,6-dehydratase (EC 4.2.1.46), encoded by Y7U_RS18120 or Y7U_RS10670.
- DTDP-4-dehydro-6-deoxy-D-glucose + L-Glutamate → 2-Oxoglutarate + DTDP-4-amino-4,6-dideoxy-D-galactose in the cytosol. DTDP-4-amino-4,6-dideoxy-D-glucose transaminase (EC 2.6.1.59), encoded by Y7U_RS18105.
- Acetyl-CoA + DTDP-4-amino-4,6-dideoxy-D-galactose → CoA + DTDP-4-acetamido-4,6-dideoxy-D-galactose + H+ in the cytosol. DTDP-4-amino-4,6-dideoxy-D-glucose acetyltransferase (EC 2.3.1.210), encoded by Y7U_RS18110.
- D-Glucose 1-phosphate + H+ + UTP → Diphosphate + UDPglucose in the cytosol. UTP-glucose-1-phosphate uridylyltransferase (irreversible) (EC 2.7.7.9, 2.7.7.64), encoded by Y7U_RS06455.
- H2O + 2 NAD+ + UDPglucose → 3 H+ + 2 NADH + UDP-D-glucuronate in the cytosol. UDPglucose 6-dehydrogenase (EC 1.1.1.22), encoded by Y7U_RS10605.
- D-Glutamate ⇌ L-Glutamate in the cytosol. Glutamate racemase (EC 5.1.1.3), encoded by Y7U_RS17195.
- D-Fructose 6-phosphate + L-Glutamine → D-Glucosamine 6-phosphate + L-Glutamate in the cytosol. Glutamine-fructose-6-phosphate transaminase (EC 2.6.1.16), encoded by Y7U_RS18405.
- D-Glucosamine 1-phosphate ⇌ D-Glucosamine 6-phosphate in the cytosol. Phosphoglucosamine mutase (EC 5.4.2.10), encoded by glmM.
- H2O + 1D-myo-Inositol 1-phosphate → Myo-Inositol + Phosphate in the cytosol. Myo-inositol 1-phosphatase (EC 3.1.3.25), encoded by Y7U_RS13205.
- UDPgalactose → UDP-D-galacto-1,4-furanose in the cytosol. UDPgalactopyranose mutase (EC 5.4.99.9), encoded by Y7U_RS10645.
- H2O + Undecaprenyl diphosphate → H+ + Phosphate + Undecaprenyl phosphate in the cytosol. Undecaprenyl-diphosphatase, encoded by Y7U_RS04370 or Y7U_RS06700 or Y7U_RS15865.
- Undecaprenyl phosphate + Uridine 5''-diphospho-{beta}-4-deoxy-4-amino-L-arabinose → Undecaprenyl phosphate-4-amino-4-deoxy-L-arabinose + UDP in the cytosol. Undecaprenyl phosphate 4-amino-4-deoxy L-arabinose synthase, encoded by Y7U_RS11805.
- H2O + Undecaprenyl diphosphate → H+ + Phosphate + Undecaprenyl phosphate in the periplasm. Undecaprenyl-diphosphatase (periplasm), encoded by Y7U_RS06700 or Y7U_RS15865 or Y7U_RS04370.
- DTDP-4-dehydro-6-deoxy-L-mannose + H+ + NADPH → DTDP-L-rhamnose + NADP+ in the cytosol. DTDP-4-dehydrorhamnose reductase (EC 1.1.1.133), encoded by Y7U_RS10665.
- ATP [cytosol] + CoA [cytosol] + H+ [periplasm] + Hexanoate (n-C6:0) [periplasm] → AMP [cytosol] + H+ [cytosol] + Hexanoyl-CoA (n-C6:0CoA) [cytosol] + Diphosphate [cytosol]. Fatty-acid-CoA ligase (hexanoate transport via vectoral Co-A coupling), encoded by Y7U_RS09460 or Y7U_RS08915.
- H2O + Hexanoyl-CoA (n-C6:0CoA) → CoA + H+ + Hexanoate (n-C6:0) in the cytosol. Fatty-acid-CoA thioesterase (hexanoate), encoded by Y7U_RS02330.
- ATP [cytosol] + CoA [cytosol] + H+ [periplasm] + Octanoate (n-C8:0) [periplasm] → AMP [cytosol] + H+ [cytosol] + Octanoyl-CoA (n-C8:0CoA) [cytosol] + Diphosphate [cytosol]. Fatty-acid-CoA ligase (octanoate transport via vectoral Co-A coupling), encoded by Y7U_RS09460 or Y7U_RS08915.
- H2O + Octanoyl-CoA (n-C8:0CoA) → CoA + H+ + Octanoate (n-C8:0) in the cytosol. Fatty-acid-CoA thioesterase (octanoate), encoded by Y7U_RS02330.
- GDP-4-oxo-L-fucose + H+ + NADPH → GDP-L-fucose + NADP+ in the cytosol. GDP-4-oxo-L-fucose reductase (EC 1.1.1.271), encoded by Y7U_RS10725.
- GDP-D-mannose → GDP-4-dehydro-6-deoxy-D-mannose + H2O in the cytosol. GDP-D-mannose dehydratase (EC 4.2.1.47), encoded by Y7U_RS10730.
- GDP-4-dehydro-6-deoxy-D-mannose → GDP-4-oxo-L-fucose in the cytosol. GDP-4-dehydro-6-deoxy-D-mannose epimerase (EC 5), encoded by Y7U_RS10725.
- GDP-D-mannose + H2O → GDP + H+ + D-Mannose in the cytosol. GDP-mannose mannosyl hydrolase, encoded by Y7U_RS10720.
- GDP-D-mannose + H2O → GMP + 2 H+ + D-Mannose 1-phosphate in the cytosol. GDP-mannose phyrophosphatase (EC 3.6.1.-, 3.6.1.21), encoded by Y7U_RS12855.
- GDP + H+ + D-Mannose 1-phosphate → GDP-D-mannose + Phosphate in the cytosol. Mannose-1-phosphate guanylyltransferase (GDP) (EC 2.7.7.22), encoded by cpsB.

Subsystem: Cell Envelope Biosynthesis